NOD1 and NOD2: Signaling, Host Defense, and Inflammatory Disease
NOD1 and NOD2: Signaling, Host Defense, and Inflammatory Disease. Roberta Caruso, et al. Immunity. ;41(6):898-908. PMC4272446, Figure 2

NOD2 interacts directly with intracellular bacterial PGN fragments containing the MDP motif. Ligand recognition relieves intra-molecular autoinhibitory interactions leading to NOD oligomerization. Recruitment of the downstream RIPK2 Ser/Thr kinase occurs through CARD-CARD domain interactions. Subsequent activation of the NF-κB and MAPK pathways results in the transcriptional up-regulation of pro-inflammatory and host defense genes. Multiple steps in the pathway are regulated either positively or negatively by post-translational modifications such as phosphorylation and pUb events. Multiple regulatory genes act to influence various steps in the pathway often in a cell-type dependent manner.

Text mining of the figure suggests these Homo sapiens genes: NOD2, RIPK2, XIAP, ITCH, BIRC2, BIRC3, TNFAIP3, TAB2, TAB3, IKBKG, OTULIN, MAPK8, MAPK14, NFKBIA, RELA, JUN, CXCL8, DEFB1
